Reaction: NAD+ + H2O + L-Methionine <-> NADH + H+ + NH3 + 4-Methylthio-2-oxobutanoate (SABIO-RK)

Bacillus badius: phenylalanine dehydrogenase (EC 1.4.1.20), pdh (Q59224). Source: Discrimination of aliphatic substrates by a single amino acid substitution in Bacillus badius and Bacillus sphaericus phenylalanine dehydrogenases (PMID 19270409).
  NAD+ + H2O + L-Methionine => 4-Methylthio-2-oxobutanoate + NADH + H+ + NH3
  values for mutant G123S N-terminal His6-tagged, 25.0 °C: Km(L-Methionine) 0.0097 M, kcat(L-Methionine) 0.559 s^-1, kcat/Km(L-Methionine) 58 M^-1 s^-1
Lysinibacillus sphaericus: phenylalanine dehydrogenase (EC 1.4.1.20), pdh (P23307). Source: Single amino acid substitution in Bacillus sphaericus phenylalanine dehydrogenase dramatically increases its discrimination between phenylalanine and tyrosine substrates (PMID 12234181).
  NAD+ + L-Methionine + H2O => 4-Methylthio-2-oxobutanoate + NADH + NH3; rate law Michaelis-Menten; recombinant; pH 10.4, 25 °C; concentration(NAD+) 0.0025 M, kcat/Km(L-Methionine) 440 M^-1 s^-1, Km(L-Methionine) 0.0027 ± 0.00019 M, kcat 1.2 ± 0.034 s^-1
  L-Methionine + H2O + NAD+ => NH3 + NADH + 4-Methylthio-2-oxobutanoate
  NAD+ + L-Methionine + H2O => 4-Methylthio-2-oxobutanoate + NADH + NH3
  H2O + NAD+ + L-Methionine => NADH + 4-Methylthio-2-oxobutanoate + NH3
  NAD+ + L-Methionine + H2O => NH3 + NADH + 4-Methylthio-2-oxobutanoate
  4-Methylthio-2-oxobutanoate + NH3 + NADH => NAD+ + H2O + L-Methionine; rate law Michaelis-Menten; recombinant; pH 8.6, 25 °C; kcat 27 ± 0.78 s^-1, kcat/Km(4-Methylthio-2-oxobutanoate) 3700 M^-1 s^-1, Km(4-Methylthio-2-oxobutanoate) 0.011 ± 0.00073 M, concentration(NADH) 0.0001 M
  4-Methylthio-2-oxobutanoate + NH3 + NADH => L-Methionine + NAD+ + H2O
  NH3 + 4-Methylthio-2-oxobutanoate + NADH => L-Methionine + H2O + NAD+
  4-Methylthio-2-oxobutanoate + NADH + NH3 => H2O + NAD+ + L-Methionine
  4-Methylthio-2-oxobutanoate + NH3 + NADH => L-Methionine + H2O + NAD+
Lysinibacillus sphaericus: phenylalanine dehydrogenase (EC 1.4.1.20), pdh (P23307). Source: Kinetic analysis of phenylalanine dehydrogenase mutants designed for aliphatic amino acid dehydrogenase activity with guidance from homology-based modelling (PMID 14622249).
  H2O + L-Methionine + NAD+ => NADH + 4-Methylthio-2-oxobutanoate + NH3; rate law Michaelis-Menten; pH 10.4, 25 °C; Km(L-Methionine) 0.0027 ± 0.00019 M, kcat 1.2 ± 0.034 s^-1, kcat/Km(L-Methionine) 440 M^-1 s^-1, concentration(NAD+) 0.0025 M
  H2O + NAD+ + L-Methionine => NH3 + NADH + 4-Methylthio-2-oxobutanoate
  H2O + L-Methionine + NAD+ => 4-Methylthio-2-oxobutanoate + NADH + NH3
  NADH + 4-Methylthio-2-oxobutanoate + NH3 => NAD+ + L-Methionine + H2O; rate law Michaelis-Menten; pH 8.6, 25 °C; concentration(NH3) 0.4 M, kcat 27 ± 0.78 s^-1, Km(4-Methylthio-2-oxobutanoate) 0.011 ± 0.00073 M, kcat/Km(4-Methylthio-2-oxobutanoate) 3700 M^-1 s^-1, concentration(NADH) 0.0001 M
  NADH + 4-Methylthio-2-oxobutanoate + NH3 => L-Methionine + NAD+ + H2O
  4-Methylthio-2-oxobutanoate + NH3 + NADH => NAD+ + L-Methionine + H2O
Lysinibacillus sphaericus: phenylalanine dehydrogenase (EC 1.4.1.20), pdh (P23307). Source: Discrimination of aliphatic substrates by a single amino acid substitution in Bacillus badius and Bacillus sphaericus phenylalanine dehydrogenases (PMID 19270409).
  H2O + NAD+ + L-Methionine => H+ + NADH + 4-Methylthio-2-oxobutanoate + NH3
  values for mutant G124S N-terminal His6-tagged, 25.0 °C: Km(L-Methionine) 0.00045 M, kcat(L-Methionine) 0.64 s^-1, kcat/Km(L-Methionine) 1400 M^-1 s^-1
Thermoactinomyces intermedius: phenylalanine dehydrogenase (EC 1.4.1.20), pdh (P22823). Source: Site-directed mutagenesis of a hexapeptide segment involved in substrate recognition of phenylalanine dehydrogenase from Thermoactinomyces intermedius (PMID 8407879).
  NAD+ + H2O + L-Methionine => NH3 + 4-Methylthio-2-oxobutanoate + NADH; pH 10.8, 22 °C; kcat/Km(L-Methionine) 2500 M^-1 s^-1, concentration(unknown compound) 0.021 mg/ml, kcat 0.84 s^-1, concentration(NAD+) 0.0005 M, Km(L-Methionine) 0.00034 M
  L-Methionine + H2O + NAD+ => NADH + NH3 + 4-Methylthio-2-oxobutanoate
  NADH + NH3 + 4-Methylthio-2-oxobutanoate => H2O + NAD+ + L-Methionine; pH 9.5, 22 °C; concentration(NH3) 0.2 M, Km(4-Methylthio-2-oxobutanoate) 0.0028 M, concentration(NADH) 0.0001 M, kcat 37 s^-1, kcat/Km(4-Methylthio-2-oxobutanoate) 1.3e+04 M^-1 s^-1
  4-Methylthio-2-oxobutanoate + NH3 + NADH => NAD+ + H2O + L-Methionine